An enzyme

[Reaction]
ATP + [molybdopterin-synthase sulfur-carrier protein]-Gly-Gly = diphosphate + [molybdopterin-synthase sulfur-carrier protein]-Gly-Gly-AMP

[Reactions in KEGG]
Sulfur-carrier protein + ATP <=> Adenylyl-[sulfur-carrier protein] + Diphosphate (R07459)

[Substrates]
ATP; [molybdopterin-synthase sulfur-carrier protein]-Gly-Gly

[Products]
diphosphate; [molybdopterin-synthase sulfur-carrier protein]-Gly-Gly-AMP

This enzyme is molybdopterin-synthase adenylyltransferase.
EC 2.7.7.80
Class: Transferases > Transferring phosphorus-containing groups > Nucleotidyltransferases
Systematic name: ATP:molybdopterin-synthase adenylyltransferase
Also called: MoeB; adenylyltransferase and sulfurtransferase MOCS3

[Comment]
Adenylates the C-terminus of the small subunit of the molybdopterin synthase. This activation is required to form the thiocarboxylated C-terminus of the active molybdopterin synthase small subunit. The reaction occurs in prokaryotes and eukaryotes. In the human, the reaction is catalysed by the N-terminal domain of the protein MOCS3, which also includes a molybdopterin-synthase sulfurtransferase (EC 2.8.1.11) C-terminal domain.

[Orthologs]
adenylyltransferase and sulfurtransferase (MOCS3, UBA4, K11996): human MOCS3; budding yeast UBA4; Arabidopsis CNX5
sulfur-carrier protein adenylyltransferase/sulfurtransferase (moeZR, moeBR, K21147)
molybdopterin-synthase adenylyltransferase (moeB, K21029): E. coli moeB

[History]
EC 2.7.7.80 created 2011

[References]
Leimkuhler S et al. Characterization of Escherichia coli MoeB and its involvement in the activation of molybdopterin synthase for the biosynthesis of the molybdenum cofactor. J Biol Chem 276:34695-701 (2001) PMID:11463785
Matthies A et al. Molybdenum cofactor biosynthesis in humans: identification of a persulfide group in the rhodanese-like domain of MOCS3 by mass spectrometry. Biochemistry 44:7912-20 (2005) PMID:15910006
